Sulfhydryls (cpd28202) in ModelSEED biochemistry

formula CH2R2S, charge 0; SMILES *C(*)S

Synonyms: a sulfhydryls

MetaCyc Sulfhydryls

Consumed in:
- O2 + 2 Sulfhydryls <=> H2O2 + R'C(R)S-S(R)CR' (rxn27313, EC 1.8.3.2)
- O2 + 4 Sulfhydryls <=> 2 H2O + 2 R'C(R)S-S(R)CR' (rxn29009, EC 1.8.3.2)